Organism: Homo sapiens
Source: CORUM
Cell line: in vitro
Purification: two hybrid; luminiscence technology
Reference: PMID 14978255

Subunits (2):
- NR3C1 (nuclear receptor subfamily 3 group C member 1): Glucocorticoid receptor
- DAXX (death domain associated protein): Death domain-associated protein 6

Complex: DAXX-NR3C1 complex
DAXX dose-dependently represses glucocorticoid receptor (NR3C1; GR)-mediated transcription from the MMTV-Luc reporter in hippocampal HN9.10 cells. On the other hand, DAXX was seen not to have any significant effect on GR in neuroblastoma SHY-5Y cells. For mammalian two hybrid approaches only residues 1 to 450 from GR were used. However, transcription activity experiments were conducted with complete proteins.
Synonyms: DAXX-GR complex
Functions: nucleus; negative regulation of DNA-templated transcription; cellular response to glucocorticoid stimulus
Drugs: Using luciferase reporter gene experiments in HN9.10 cells, it was shown that dexamethasone activates the activity of the DAXX-NR3C1 complex (PMID: 14978255). However, DAXX is an inhibitor of glucocorticoid receptor transactivation activity.
